Reaction: biocytin [side 1] = biocytin [side 2]
Mass and charge balanced. Transport between compartments.
Compounds:
- biocytin (MNXM2981; chebi:195545), C16H28N4O4S, charge 0, SMILES [NH3+][C@@H](CCCCNC(=O)CCCC[C@@H]1SC[C@@H]2NC(=O)N[C@@H]21)C(=O)[O-]

The same reaction in each source database:
- BiGG: Biocyt c [nucleus] = Biocyt c [cytosol]
- BiGG: Biocyt c [model boundary] = Biocyt c [extracellular]
- VMH: Biocytin [cytosol] => Biocytin [nucleus]

Names: Biocytin transport, nuclear; Biocytin exchange

Source identifiers: BiGG BIOCYTtn, BiGG EX_biocyt_e, VMH BIOCYTtn
MetaNetX MNXR96263
